MNXR160622: Poly 3 hydroxyalkanoate polymerase R 3 Hydroxyphenylbutyryl CoA

Reaction: C40 Medium chain length phenyl Polyhydroxyalkanoate (MNXM1092046) + CoA (MNXM727276) = Pre existent Polyhydroxyalkanoate granule (MNXM1092425) + 3 Hydroxyphenylbutanoyl CoA (MNXM1092452)
Not balanced or not checked.
Compounds:
- C40 Medium chain length phenyl Polyhydroxyalkanoate (MNXM1092046; biggM:C40pPHA)
- CoA (MNXM727276; chebi:57287), C21H32N7O16P3S, charge -4, SMILES CC(C)(COP(=O)([O-])OP(=O)([O-])OC[C@H]1O[C@@H](N2C=NC3=C2N=CN=C3N)[C@H](O)[C@@H]1OP(=O)([O-])[O-])[C@@H](O)C(=O)NCCC(=O)NCCS
- Pre existent Polyhydroxyalkanoate granule (MNXM1092425; biggM:PHAg)
- 3 Hydroxyphenylbutanoyl CoA (MNXM1092452; biggM:R_3hpbcoa)

The same reaction in each source database:
- BiGG PHAPCP40 (Poly 3 hydroxyalkanoate polymerase R 3 Hydroxyphenylbutyryl CoA): Coenzyme A + C40 Medium chain length phenyl Polyhydroxyalkanoate = Pre existent Polyhydroxyalkanoate granule + 3 Hydroxyphenylbutanoyl CoA
